Caption: Pathway diagram of isoflavone synthesis. In this figure, red indicates up-regulation of genes/metabolites, and green indicates down-regulation of genes/metabolites.
Paper: Mepiquat chloride inhibits soybean growth but improves drought resistance. Xiyue Wang, et al. Front Plant Sci. 2022;13:982415. PMC9486081, F11
Pathway figure: Mepiquat chloride inhibits soybean growth but improves drought resistance
